Ortholog: alpha,alpha-trehalase
KEGG ortholog K01194
Symbol: TREH, treA, treF
EC: 3.2.1.28

## Reactions catalysed
* alpha,alpha-Trehalose + H2O <=> 2 D-Glucose (R00010)

## Pathways
* Starch and sucrose metabolism (map00500)
* Metabolic pathways (map01100)
* Biosynthesis of secondary metabolites (map01110)

## Diseases
* Trehalase deficiency (H02090)

## Functional classification
* KEGG Orthology (KO) > Brite Hierarchies > Protein families: signaling and cellular processes > Glycosylphosphatidylinositol (GPI)-anchored proteins
* Enzymes > 3. Hydrolases > 3.2  Glycosylases > 3.2.1  Glycosidases, i.e. enzymes that hydrolyse O- and S-glycosyl compounds > 3.2.1.28  alpha,alpha-trehalase
* Glycosylphosphatidylinositol (GPI)-anchored proteins > Enzymes

## Genes in model organisms
* Homo sapiens (human): TREH
* Mus musculus (house mouse): Treh
* Drosophila melanogaster (fruit fly): Treh
* Caenorhabditis elegans (nematode): tre-5, tre-1, tre-2, tre-3
* Saccharomyces cerevisiae (budding yeast): NTH2, NTH1, ATH1
* Arabidopsis thaliana (thale cress): TRE1
* Escherichia coli K-12 MG1655: treA, treF
* Rattus norvegicus (rat): Treh
* Danio rerio (zebrafish): treh
* Schizosaccharomyces pombe (fission yeast): ntp1
* Oryza sativa japonica (Japanese rice): 4349141
* Mycobacterium tuberculosis H37Rv: otsB1
* Pseudomonas aeruginosa PAO1: treA

## Cross-references
* COG: COG1626
* GO: 0004555
* CAZy: GH37

## References
* Mori H et al. Catalytic reaction mechanism based on alpha-secondary deuterium isotope effects in hydrolysis of trehalose by European honeybee trehalase. Biosci Biotechnol Biochem 73:2466-73 (2009) doi:10.1271/bbb.90447
